# Celecoxib Drug Metabolism Action Pathway (SMP0142936)

Organism: Homo sapiens
Category: Metabolite Pathway / Drug Action

## Compounds and other labels in the diagram
Celecoxib